MNXR206630: reaction in the MetaNetX namespace

Reaction: (7Z,10Z,13Z,16Z,19Z)-docosapentaenoyl-CoA (MNXM1104511) + malonyl-CoA (MNXM1106093) + H(+) (MNXM1) = CO2 (MNXM13) + CoA (MNXM727276) + 3-oxo-(6Z,9Z,12Z,15Z,18Z)-tetracosapentaenoyl-CoA (MNXM739237)
Mass and charge balanced.

The same reaction in each source database:
- VMH RE3124C: h + clupanodonyl CoA + Malonyl-CoA => Carbon dioxide + Coenzyme A + 3-oxo-all-cis-6,9,12,15,18-tetracosapentaenoyl-CoA
- VMH RE3124R: h + Malonyl-CoA + clupanodonyl CoA => Carbon dioxide + Coenzyme A + 3-oxo-all-cis-6,9,12,15,18-tetracosapentaenoyl-CoA
